(3aS,4S,5R,7aS)-5-Hydroxy-7a-methyl-1-oxooctahydro-1H-indene-4-carboxyl-CoA
KEGG compound C23007
Also called: 5alpha-OH-HIC-CoA

Properties:
* Formula: C32H50N7O19P3S
* Exact mass: 961.2095
* Mol weight: 961.76

Reactions:
* 3-[(3aS,4S,5R,7aS)-5-Hydroxy-7a-methyl-1-oxooctahydro-1H-inden-4-yl]-3-oxopropanoyl-CoA + CoA <=> (3aS,4S,5R,7aS)-5-Hydroxy-7a-methyl-1-oxooctahydro-1H-indene-4-carboxyl-CoA + Acetyl-CoA (R13479, EC 2.3.1.16)
* (3aS,4S,5R,7aS)-5-Hydroxy-7a-methyl-1-oxooctahydro-1H-indene-4-carboxyl-CoA <=> (7aS)-7a-Methyl-1,5-dioxo-2,3,5,6,7,7a-hexahydro-1H-indene-4-carboxyl-CoA (R13480)

Pathways:
* Steroid degradation (map00984)
* Microbial metabolism in diverse environments (map01120)

Cross-references:
* PubChem: 507530367
